# MARK group

Organism: Mus musculus
Source: Phospho.ELM

Substrates and sites (2):
- Dcx (doublecortin): S47 FYRTRTLQALSNEKKAKKVRF; PMID 14741102
- ENSMUSP00000029545: S171 RLPSALNRTSSDSALHTSVMN; PMID 18626018
